3-(phenylsulfonyl)-4-(2-(4-(2-(3,7,11-trimethyldodeca-2,6,10-trienylthio)benzoyl)piperazin-1-yl)ethoxy)-1,2,5-oxadiazole-2-oxide
Homo sapiens, Comparative Toxicogenomics Database, MeSH C559860

Effects on cell and tissue processes:
- 3-(phenylsulfonyl)-4-(2-(4-(2-(3,7,11-trimethyldodeca-2,6,10-trienylthio)benzoyl)piperazin-1-yl)ethoxy)-1,2,5-oxadiazole-2-oxide results in increased apoptotic process, in Hepatocytes, Cell Line, Tumor (PMID 21504204)
- 3-(phenylsulfonyl)-4-(2-(4-(2-(3,7,11-trimethyldodeca-2,6,10-trienylthio)benzoyl)piperazin-1-yl)ethoxy)-1,2,5-oxadiazole-2-oxide results in decreased cell population proliferation, in Hep G2 Cells (PMID 21504204)
- 3-(phenylsulfonyl)-4-(2-(4-(2-(3,7,11-trimethyldodeca-2,6,10-trienylthio)benzoyl)piperazin-1-yl)ethoxy)-1,2,5-oxadiazole-2-oxide results in decreased cell population proliferation, in Hepatocytes, Cell Line, Tumor (PMID 21504204)
- 3-(phenylsulfonyl)-4-(2-(4-(2-(3,7,11-trimethyldodeca-2,6,10-trienylthio)benzoyl)piperazin-1-yl)ethoxy)-1,2,5-oxadiazole-2-oxide results in increased nitric oxide biosynthetic process, in Hep G2 Cells (PMID 21504204)
